diphenyleneiodonium
Canis lupus familiaris, Comparative Toxicogenomics Database, MeSH C007517

Interactions in context:
- diphenyleneiodonium inhibits the reaction [Sodium Chloride results in increased expression of CLDN4 protein] (PMID 23816505)
